EC 1.14.14.12: 3-hydroxy-9,10-secoandrosta-1,3,5(10)-triene-9,17-dione monooxygenase (BRENDA)
Reaction: 3-hydroxy-9,10-secoandrosta-1,3,5(10)-triene-9,17-dione + FMNH2 + O2 = 3,4-dihydroxy-9,10-secoandrosta-1,3,5(10)-triene-9,17-dione + FMN + H2O
Class: Oxidoreductases > Acting on paired donors, with incorporation or reduction of molecular oxygen > With reduced flavin or flavoprotein as one donor, and incorporation of one atom of oxygen into the other donor
Synonyms: 3-hydroxy-9,10-seconandrost-1,3,5(10)-triene-9,17-dione 4-hydroxylase, HsaAB
BRENDA pathways: androgen and estrogen metabolism
MetaCyc pathways: androstenedione degradation I (aerobic)

Protein in Mycobacterium tuberculosis: hsaA (P9WJA1) (P96852: oxygenase subunit hsaA. The reductase subunit hsaB of the two-component enzyme utilizes NADH to reduce the flavin, which is then transferred to the oxygenase subunit) [Dresen 2010]
Natural substrates and products in Mycobacterium tuberculosis: 3-hydroxy-9,10-seconandrost-1,3,5(10)-triene-9,17-dione + FADH2 + O2 -> 3,4-dihydroxy-9,10-seconandrost-1,3,5(10)-triene-9,17-dione + FAD + H2O (the enzyme is involved in cholesterol catabolic pathway. This pathway contributes to the pathogenicity of Mycobacterium tuberculosis) [Dresen 2010]
Substrates and products in Mycobacterium tuberculosis: 3,17-dihydroxy-9,10-seconandrost-1,3,5(10)-triene-9-one + FMNH2 + O2 -> 3,4,17-trihydroxy-9,10-seconandrost-1,3,5(10)-triene-9-one + FMN + H2O [Dresen 2010]; 3-hydroxy-9,10-seconandrost-1,3,5(10)-triene-9,17-dione + FADH2 + O2 -> 3,4-dihydroxy-9,10-seconandrost-1,3,5(10)-triene-9,17-dione + FAD + H2O [Dresen 2010]; 3-hydroxy-9,10-seconandrost-1,3,5(10)-triene-9,17-dione + FMNH2 + O2 -> 3,4-dihydroxy-9,10-seconandrost-1,3,5(10)-triene-9,17-dione + FMN + H2O [Dresen 2010]; 3-hydroxybiphenyl + FMNH2 + O2 -> 2,3-dihydroxybiphenyl + FMN + H2O [Dresen 2010]; the enzyme is able to catalyze the o-hydroxylation of a range of p-substituted phenols to generate the corresponding catechols [Dresen 2010]
Cofactors in Mycobacterium tuberculosis: FADH2 (the enzyme can use FADH or FMNH2 as flavin cofactor) [Dresen 2010]; FMNH2 (the enzyme can use FADH or FMNH2 as flavin cofactor) [Dresen 2010]
Inhibitors (-) in Mycobacterium tuberculosis: riboflavin (0.004 mM, 50% inhibition) [Dresen 2010]
KM in Mycobacterium tuberculosis: 0.097 mM for 3-hydroxy-9,10-seconandrost-1,3,5(10)-triene-9,17-dione (flavin: FADH2, pH 7.4, 25°C) [Dresen 2010]; 0.1 mM for O2 (flavin: FMNH2, pH 7.4, 25°C) [Dresen 2010]; 0.2 mM for 3-hydroxy-9,10-seconandrost-1,3,5(10)-triene-9,17-dione (flavin: FMNH2, pH 7.4, 25°C) [Dresen 2010]; 0.35 mM for 3,17-dihydroxy-9,10-seconandrost-1,3,5(10)-triene-9-one (flavin: FMNH2, pH 7.4, 25°C) [Dresen 2010]; 1.44 mM for 3-hydroxybiphenyl (flavin: FMNH2, pH 7.4, 25°C) [Dresen 2010]
kcat in Mycobacterium tuberculosis: 0.031 s-1 for O2 (flavin: FMNH2, pH 7.4, 25°C) [Dresen 2010]; 0.075 s-1 for 3-hydroxy-9,10-seconandrost-1,3,5(10)-triene-9,17-dione (flavin: FADH2, pH 7.4, 25°C) [Dresen 2010]; 0.11 s-1 for 3-hydroxybiphenyl (flavin: FMNH2, pH 7.4, 25°C) [Dresen 2010]; 0.2 s-1 for 3-hydroxy-9,10-seconandrost-1,3,5(10)-triene-9,17-dione (flavin: FMNH2, pH 7.4, 25°C) [Dresen 2010]; 0.24 s-1 for 3,17-dihydroxy-9,10-seconandrost-1,3,5(10)-triene-9-one (flavin: FMNH2, pH 7.4, 25°C) [Dresen 2010]
kcat/KM in Mycobacterium tuberculosis: 0.08 mM-1 s-1 for 3-hydroxybiphenyl (flavin: FMNH2, pH 7.4, 25°C) [Dresen 2010]; 0.32 mM-1 s-1 for O2 (flavin: FMNH2, pH 7.4, 25°C) [Dresen 2010]; 0.7 mM-1 s-1 for 3,17-dihydroxy-9,10-seconandrost-1,3,5(10)-triene-9-one (flavin: FMNH2, pH 7.4, 25°C) [Dresen 2010]; 0.77 mM-1 s-1 for 3-hydroxy-9,10-seconandrost-1,3,5(10)-triene-9,17-dione (flavin: FADH2, pH 7.4, 25°C) [Dresen 2010]; 1 mM-1 s-1 for 3-hydroxy-9,10-seconandrost-1,3,5(10)-triene-9,17-dione (flavin: FMNH2, pH 7.4, 25°C) [Dresen 2010]
Function in Mycobacterium tuberculosis: malfunction (hsaA deletion mutant (mutant with a deletion in the oxygenase subunit) does not grow on cholesterol but grows normally on pyruvate. The hsaA deletion mutant (mutant with a deletion in the oxygenase subunit) accumulates 3-hydroxy-9,10-seconandrost-1,3,5(10)-triene-9,17-dione) [Dresen 2010]
pH optimum in Mycobacterium tuberculosis: 7 (assay at) [Dresen 2010]
Temperature optimum in Mycobacterium tuberculosis: 25 °C (assay at) [Dresen 2010]
Crystal structure in Mycobacterium tuberculosis: hanging drop vapor-diffusion method at 18°C, the crystal structure of HsaA to 2.5 A resolution reveales that the enzyme has the same fold, flavin-binding site, and catalytic residues as p-hydroxyphenyl acetate hydroxylase. HsaA prepared aerobically from the Escherichia coli host exists as a mixture of dimers and octamers in solution while HsaA prepared anaerobically from the rhodococcal host exists as a tetramer [Dresen 2010]
Cloning in Mycobacterium tuberculosis: expression in Escherichia coli [Dresen 2010]
Names used in Mycobacterium tuberculosis: 3-hydroxy-9,10-seconandrost-1,3,5(10)-triene-9,17-dione 4-hydroxylase (the two-component enzyme HsaAB consists of an oxygenase subunit HsaA and a reductase subunit hsaB that utilizes NADH to reduce the flavin, which is then transferred to the oxygenase subunit) [Dresen 2010]; HsaAB (the two-component enzyme HsaAB consists of an oxygenase subunit HsaA and a reductase subunit hsaB that utilizes NADH to reduce the flavin, which is then transferred to the oxygenase subunit) [Dresen 2010]

Protein in Mycobacterium tuberculosis H37Rv: hsaA (P9WJA1) (P96852: oxygenase subunit hsaA. The reductase subunit hsaB of the two-component enzyme utilizes NADH to reduce the flavin, which is then transferred to the oxygenase subunit) [Dresen 2010]
Natural substrates and products in Mycobacterium tuberculosis H37Rv: 3-hydroxy-9,10-seconandrost-1,3,5(10)-triene-9,17-dione + FADH2 + O2 -> 3,4-dihydroxy-9,10-seconandrost-1,3,5(10)-triene-9,17-dione + FAD + H2O (the enzyme is involved in cholesterol catabolic pathway. This pathway contributes to the pathogenicity of Mycobacterium tuberculosis) [Dresen 2010]
Substrates and products in Mycobacterium tuberculosis H37Rv: 3,17-dihydroxy-9,10-seconandrost-1,3,5(10)-triene-9-one + FMNH2 + O2 -> 3,4,17-trihydroxy-9,10-seconandrost-1,3,5(10)-triene-9-one + FMN + H2O [Dresen 2010]; 3-hydroxy-9,10-seconandrost-1,3,5(10)-triene-9,17-dione + FADH2 + O2 -> 3,4-dihydroxy-9,10-seconandrost-1,3,5(10)-triene-9,17-dione + FAD + H2O [Dresen 2010]; 3-hydroxy-9,10-seconandrost-1,3,5(10)-triene-9,17-dione + FMNH2 + O2 -> 3,4-dihydroxy-9,10-seconandrost-1,3,5(10)-triene-9,17-dione + FMN + H2O [Dresen 2010]; the enzyme is able to catalyze the o-hydroxylation of a range of p-substituted phenols to generate the corresponding catechols [Dresen 2010]

References:
[Dresen 2010] Dresen, C.; Lin, L.Y.; D'Angelo, I.; Tocheva, E.I.; Strynadka, N.; Eltis, L.D. A flavin-dependent monooxygenase from Mycobacterium tuberculosis involved in cholesterol catabolism (2010), J. Biol. Chem., 285, 22264-22275.